Pathway: glycine biosynthesis
Organism: Nitratidesulfovibrio vulgaris (strain DSM 19637 / Miyazaki F) (Desulfovibrio vulgaris)

Class: Amino-acid biosynthesis

Sub-pathway: glycine from L-serine
Step 1 of 1: Serine hydroxymethyltransferase, gene glyA (DvMF_3097), UniProt B8DJF7, EC 2.1.2.1
  (6R)-5,10-methylene-5,6,7,8-tetrahydrofolate + glycine + H2O = (6S)-5,6,7,8-tetrahydrofolate + L-serine [RHEA:15481]
  Cofactors: pyridoxal 5'-phosphate
  Location: Cytoplasm
  Evidence for the pathway: by sequence model
